Zellweger syndrome
Organism: Homo sapiens
Source: UniProt keyword, keyword

Members (12):
- PEX1, PEX10, PEX12, PEX13, PEX14, PEX16, PEX19, PEX2, PEX26, PEX3, PEX5, PEX6